Text mining of the figure suggests these Homo sapiens genes: KEAP1, GABPA, NFE2L2, HMOX1, SOD1, SOD2, SOD3, TXN, VAC14

Caption: Oxidative stress and Nrf2–ARE signaling. Nuclear factor erythroid 2-related factor 2 (Nrf2)–ARE is an important signaling pathway that regulates the expression of antioxidant enzymes. Nrf2 binds to KEAP1 in the cytoplasm and maintains low activity under normal physiological conditions. If cells are exposed to oxidative stress, Nrf2 unbinds KEAP1 and translocates into the nucleus to bind with ARE. This promotes the transcription and expression of a series of antioxidant enzymes, including heme oxygenase-1 (HO-1), superoxide dismutase (SOD), and thioredoxin (Trx)
Paper: The Association between Molecular Initiating Events and Drug-Induced Hiccups. Ryuichiro Hosoya, et al. Pharmaceuticals (Basel). 2024 Mar;17(3). PMC10975674, F6
Pathway figure: Oxidative stress and Nrf2–ARE signaling
